Compound: beta-Lipotropin
KEGG compound C16019
Also called: beta-LPH

Properties:
* Sequence: Glu Leu Thr Gly Gln Arg Leu Arg Glu Gly Asp Gly Pro Asp Gly Pro Ala Asp Asp Gly Ala Gly Ala Gln Ala Asp Leu Glu His Ser Leu Leu Val Ala Ala Glu Lys Lys Asp Glu Gly Pro Tyr Arg Met Glu His Phe Arg Trp Gly Ser Pro Pro Lys Asp Lys Arg Tyr Gly Gly Phe Met Thr Ser Glu Lys Ser Gln Thr Pro Leu Val Thr Leu Phe Lys Asn Ala Ile Ile Lys Asn Ala Tyr Lys Lys Gly Glu
* Type: Peptide
* Organism: Homo sapiens

Classification:
* Bioactive peptides > Pituitary hormones > Proopiomelanocortin-derived peptide

Cross-references:
* PubChem: 47205330
* ChEBI: 80247
* NIKKAJI: J2.802.598J
